Mutation-inactivated LDLRAP1 to vesicular uptake of lipoproteins
KEGG network element N00335, Homo sapiens
Type: Variant

Definition:
APOB -> LDLR // LDLRAP1*

Steps:
(1) APOB activates LDLR.
(2) LDLR has lost its interaction with LDLRAP1*.

Variants:
- 26119v1 (LDLRAP1*)  LDLRAP1 mutation

Genes:
- APOB; apolipoprotein B (GeneID 338)
- LDLR; low density lipoprotein receptor (GeneID 3949)
- LDLRAP1; low density lipoprotein receptor adaptor protein 1 (GeneID 26119)

Network maps:
- APOB-LDLR signaling (nt06320)

Pathways:
- Cholesterol metabolism (hsa04979)

Diseases:
- Hyperlipidemia (H01635)
- Familial autosomal recessive hypercholesterolemia (H01918)

References:
- Soutar AK and Naoumova RP. Mechanisms of disease: genetic causes of familial hypercholesterolemia. Nat Clin Pract Cardiovasc Med 4:214-25 (2007) doi:10.1038/ncpcardio0836
- Dvir H et al. Atomic structure of the autosomal recessive hypercholesterolemia phosphotyrosine-binding domain in complex with the LDL-receptor tail. Proc Natl Acad Sci U S A 109:6916-21 (2012) doi:10.1073/pnas.1114128109
- Paththinige CS et al. Genetic determinants of inherited susceptibility to hypercholesterolemia - a comprehensive literature review. Lipids Health Dis 16:103 (2017) doi:10.1186/s12944-017-0488-4
- Fahed AC and Nemer GM. Familial hypercholesterolemia: the lipids or the genes? Nutr Metab (Lond) 8:23 (2011) doi:10.1186/1743-7075-8-23
